Inhibition, VegfR2 leads to Reduction, Angiogenesis
Key event relationship 335, AOP-Wiki
Upstream event: Inhibition, VegfR2
Downstream event: Reduction, Angiogenesis

Part of:
- Disruption of VEGFR Signaling Leading to Developmental Defects (AOP 43)

Description:
VEGF signals promote endothelial cell motility, filopodial extension and proliferation, and together with Notch signaling controls whether specific endothelial cells (ECs) become pioneering ‘EC-tip’ cells (non-proliferating) or trailing ‘EC-stalk’ cells (proliferating). VEGFR2 activation is the master switch that promotes motility and exploratory behaviors of leading EC-tip cells and a mitogenic effect on trailing EC-stalk cells [EIlken and Adams, 2010; Herbert and Stanier 2011; Blanco and Gerhardt, 2013]. An early step is EC-tip cell selection [Eilken and Adams, 2010]. Endothelial cells are normally suppressed in their tip cell behaviors by Notch-Delta signaling [Blanco and Gerhardt, 2013; Li et al. 2014]. This lateral inhibition is broken when VEGFR2 is activated by VEGF-A. Delta-like 4 (Dll4), a membrane-bound ligand for Notch1 and Notch4, is selectively expressed in response to VEGF-A induction. This down-regulates VEGFR-2 expression in prospective EC-stalk cells but promotes VEGFR2 expression in EC-tip cells, enabling them to extend filopodial processes along VEGF-A rich paths thus orienting the angiogenic sprout [Williams et al. 2006]. VEGF-A rich corridors are established during in vivo development by local VEGFA gradients and the distribution of soluble VEGFR-1, a so-called ‘decoy receptor’ sequestered and released during enzymatic remodeling of ECM, both serving to channel sprouting progression along VEGFA-rich corridors [Roberts et al. 2004; Chappell et al. 2009 and 2016].

Weight of evidence:
Biological Plausibility: The control of EC-tip cell dynamics is a central feature linking VEGFR-2 inhibition (MIE:305) to adverse angiogenic sprouting behaviors (AE:28) [Argraves et al. 2002; Williams et al. 2006; Eilken and Adams, 2010; Oladipupo et al. 2011; Venkatraman et al. 2016; Beloglazova et al. 2021].
Empirical Evidence: Vascular endothelial growth factor-A (VEGF-A), in particular the VEGF165 splice variant, plays a key role in the regulation of angiogenesis during early embryogenesis. This is evidenced in time-scale relationships for immature blood vessel formation and embryonic lethality in mutant mouse embryos heterozygous for the Vegfa-null allele [Ferrara et al. 1996; Carmeliet et al. 1996]. Targeted disruption of genes encoding VEGFR1 or VEGFR2 are also early embryonic lethal; however, the vascular phenotypes differ in either case. Whereas VEGFR1-mutant (Flt1-null) embryos display excessive endothelial cell growth and disorganization of the vascular network [Fong et al. 1995], VEGFR2-mutant (Flk1-null) embryos die from a lack blood vessel network formation [Shalaby et al. 1995]. The requirement of VEGFA signaling is relevant to KER:335 for angiogenesis not only during embryonic development but for the uterine cycle, pregnancy, wound healing, and tumorigenic vessel growth in the adult. The inferred ‘window of vulnerability’ for chemical teratogenesis involves key events during early postimplantation stages of human development.
Uncertainties and Inconsistencies: Many physiological states influence VEGF-A production (e.g., hypoxia, estrogen) and post-VEGFR2 signaling. For example, VEGFR2 signals may be influenced by crosstalk with VEGFR1 and VEGFR3, other receptor tyrosine kinases (FGFR, EGFR), G-protein coupled receptors (CXCRs and CCRs), and GPI-linked surface receptors (uPAR) [Kleinstreuer et al. 2011]. The ToxCast pVDC signature includes assays for many of these targets and shows that environmental chemicals perturbing VEGFR2 also affect molecular targets in other signaling system [Knudsen et al. 2016]. Crosstalk between VEGFR-2 and other pro-angiogenic receptor tyrosine kinase (RTK) activities such as PDGFR or FGFR is known. This crosstalk has been embraced in the search for clinically efficacious synergistic kinase anti-angiogenesis strategies in suppressing tumorigenic growth [Lin et al. 2018] but is an uncertainty for establishing a role for KER:335 in the disruption of blood vessel morphogenesis (KE:28). For example, the fungal metabolite Epoxyquinol B inhibits kinase activity across several RTKs including VEGFR and PDGFR and blocks VEGF-induced migration and tubulogenesis in human umbilical vein endothelial cells (HUVECs) [Kamiyama et al. 2008]. Anlotinib inhibits cell migration and microvessel formation in the rat aortic ring assay and chicken chorioallantoic membrane assay via the ERK signaling pathway in both species [Lin et al. 2018]. Derazantinib at 0.1 µM to 3 µM blocked intersegmental vessel (ISV) migration linked to VEGF, PDGF, or FGF pathways in zebrafish embryos [Kotini et al. 2020].
Still other pathways may be relevant with regards to developmental angiogenesis. For example, the endothelial TIE2 receptor is essential for ISV outgrowth in zebrafish embryos [Li et al. 2014] and TGFβ1 signaling in the formation of tubular networks in human vascular endothelial cells (HUVECs) [Zhang et al. 2021]. VEGF-dependent cell migration in HUVECs is also facilitated by the urokinase-type plasminogen activator receptor (uPAR), a system linked to cell-ECM interactions and Notch components: Notch1 receptor and ligands (Dll1, Dll4, Jag1) in endothelial cells on one hand, and uPA, uPAR, TGFβ1, integrin β3, Jag1, Notch3 receptor in mural cells on the other hand [Beloglazova et al. 2021]. Both an increase on pro-angiogenic factors as well as a decrease in anti-angiogenic factors (Notch signaling) can have similar outcomes. Crosstalk in these heterogeneous systems point to cell-specific patterns of gene expression as a critical determinant of RTK expression and cell-type specificity. As such, quantitative linkages to VEGF signaling must consider the uncertainties from effects to other MIEs.
Quantitative Understanding of the Linkage: Studies with pharmacological VEGFR2 inhibitors have shown their concentration dependent effect on angiogenic sprouting. For example, the VEGFR2 antagonist Vatalanib (PTK787) suppressed zebrafish ISV outgrowth in a concentration-dependent manner that was characterized quantitatively at 72 hours post-fertilization (hpf) and became evident at the 0.07 µM concentration level [Tal et al. 2014]. An even lower concentration of Vatalanib (0.01 µM) inhibited angiogenic sprouting dynamics in a 3D microsystem of human endothelial cells derived from induced pluripotent stem cells (iPSC-ECs) [Belair et al. 2016b]. The response-response relationship for Vatalnib in zebrafish was maintained for dysmorphogenesis at 120 hpf (0.22 µM) and adult survival curves at 10 days (0.70 µM) [Tal et al. 2014]. While Vatalanib inhibits both VEGFR-2 and PDGFRβ, it is most selective for VEGFR-2 [Wood et al. 2000].
Shirinifard et al. [2013] examined angiogenic sprouting dynamics in zebrafish embryos exposed to high concentrations of arsenic (As). This resulted in a suppressed but chaotic pattern of ISV outgrowth. Quantitative mathematical models inferred increased exploratory filopodial behaviors of EC-tip cells accounting for the loss of directional sensing of during ISV outgrowth [Shirinifard et al. 2013]. The chaotic versus ordered EC-tip cell dynamics may be mechanistically linked to key modulatory factors that regulate the cytoskeletal cycle and/or cell-ECM biomechanics. Molecular pathways such as the Aryl hydrocarbon receptor (AhR) and hypoxia-inducible factor-1 alpha (HIF-1α) that control genes in response to xenobiotic metabolism, hypoxia, and hypoglycemia have potential feedback roles. These pathways regulate genes in developmental angiogenesis. For example, functional inactivation of ARNT, the AhR nuclear translocator protein, results in critical embryonic vascular phenotypes in the yolk sac and branchial arches reminiscent of those observed in mouse embryos deficient in VEGF-signaling [Maltepe et al. 1997].
Domain of Applicability: The de novo assembly of endothelial cells into the primitive capillary network in an early embryo (vasculogenesis) or a tubular network in vitro (tubulogenesis) are both driven by VEGF-A signaling. A critical effect on developmental angiogenesis aligns with the Gene Ontology (GO) term ‘negative regulation of blood vessel morphogenesis’ (GO:0016525), defined as “Any process that stops, prevents, or reduces the frequency, rate or extent of angiogenesis”. Differences exist among the 110 genes mapped to this annotation in the Mouse Gene Ontology Browser (http://www.informatics.jax.org/vocab/gene_ontology/, last accessed November 30, 2021). Although the genetic signals and responses may differ between vasculogenesis and angiogenesis [Drake et al. 2007; Knudsen and Kleinstreuer, 2011], disruption of the former process ultimately leads to a reduction in the latter during development and so both are in the DoA for this KER.

Biological plausibility:
The control of EC-tip cell dynamics is a central feature linking VEGFR-2 inhibition (MIE:305) to adverse angiogenic sprouting behaviors (AE:28) [Argraves et al. 2002; Williams et al. 2006; Eilken and Adams, 2010; Oladipupo et al. 2011; Venkatraman et al. 2016; Beloglazova et al. 2021].

Empirical evidence:
Vascular endothelial growth factor-A (VEGF-A), in particular the VEGF165 splice variant, plays a key role in the regulation of angiogenesis during early embryogenesis. This is evidenced in time-scale relationships for immature blood vessel formation and embryonic lethality in mutant mouse embryos heterozygous for the Vegfa-null allele [Ferrara et al. 1996; Carmeliet et al. 1996]. Targeted disruption of genes encoding VEGFR1 or VEGFR2 are also early embryonic lethal; however, the vascular phenotypes differ in either case. Whereas VEGFR1-mutant (Flt1-null) embryos display excessive endothelial cell growth and disorganization of the vascular network [Fong et al. 1995], VEGFR2-mutant (Flk1-null) embryos die from a lack blood vessel network formation [Shalaby et al. 1995]. The requirement of VEGFA signaling is relevant to KER:335 for angiogenesis not only during embryonic development but for the uterine cycle, pregnancy, wound healing, and tumorigenic vessel growth in the adult. The inferred ‘window of vulnerability’ for chemical teratogenesis involves key events during early postimplantation stages of human development.

Uncertainties and inconsistencies:
Many physiological states influence VEGF-A production (e.g., hypoxia, estrogen) and post-VEGFR2 signaling. For example, VEGFR2 signals may be influenced by crosstalk with VEGFR1 and VEGFR3, other receptor tyrosine kinases (FGFR, EGFR), G-protein coupled receptors (CXCRs and CCRs), and GPI-linked surface receptors (uPAR) [Kleinstreuer et al. 2011]. The ToxCast pVDC signature includes assays for many of these targets and shows that environmental chemicals perturbing VEGFR2 also affect molecular targets in other signaling system [Knudsen et al. 2016]. Crosstalk between VEGFR-2 and other pro-angiogenic receptor tyrosine kinase (RTK) activities such as PDGFR or FGFR is known. This crosstalk has been embraced in the search for clinically efficacious synergistic kinase anti-angiogenesis strategies in suppressing tumorigenic growth [Lin et al. 2018] but is an uncertainty for establishing a role for KER:335 in the disruption of blood vessel morphogenesis (KE:28). For example, the fungal metabolite Epoxyquinol B inhibits kinase activity across several RTKs including VEGFR and PDGFR and blocks VEGF-induced migration and tubulogenesis in human umbilical vein endothelial cells (HUVECs) [Kamiyama et al. 2008]. Anlotinib inhibits cell migration and microvessel formation in the rat aortic ring assay and chicken chorioallantoic membrane assay via the ERK signaling pathway in both species [Lin et al. 2018]. Derazantinib at 0.1 µM to 3 µM blocked intersegmental vessel (ISV) migration linked to VEGF, PDGF, or FGF pathways in zebrafish embryos [Kotini et al. 2020].
Still other pathways may be relevant with regards to developmental angiogenesis. For example, the endothelial TIE2 receptor is essential for ISV outgrowth in zebrafish embryos [Li et al. 2014] and TGFβ1 signaling in the formation of tubular networks in human vascular endothelial cells (HUVECs) [Zhang et al. 2021]. VEGF-dependent cell migration in HUVECs is also facilitated by the urokinase-type plasminogen activator receptor (uPAR), a system linked to cell-ECM interactions and Notch components: Notch1 receptor and ligands (Dll1, Dll4, Jag1) in endothelial cells on one hand, and uPA, uPAR, TGFβ1, integrin β3, Jag1, Notch3 receptor in mural cells on the other hand [Beloglazova et al. 2021]. Both an increase on pro-angiogenic factors as well as a decrease in anti-angiogenic factors (Notch signaling) can have similar outcomes. Crosstalk in these heterogeneous systems point to cell-specific patterns of gene expression as a critical determinant of RTK expression and cell-type specificity. As such, quantitative linkages to VEGF signaling must consider the uncertainties from effects to other MIEs.

Quantitative understanding:
: Studies with pharmacological VEGFR2 inhibitors have shown their concentration dependent effect on angiogenic sprouting. For example, the VEGFR2 antagonist Vatalanib (PTK787) suppressed zebrafish ISV outgrowth in a concentration-dependent manner that was characterized quantitatively at 72 hours post-fertilization (hpf) and became evident at the 0.07 µM concentration level [Tal et al. 2014]. An even lower concentration of Vatalanib (0.01 µM) inhibited angiogenic sprouting dynamics in a 3D microsystem of human endothelial cells derived from induced pluripotent stem cells (iPSC-ECs) [Belair et al. 2016b]. The response-response relationship for Vatalnib in zebrafish was maintained for dysmorphogenesis at 120 hpf (0.22 µM) and adult survival curves at 10 days (0.70 µM) [Tal et al. 2014]. While Vatalanib inhibits both VEGFR-2 and PDGFRβ, it is most selective for VEGFR-2 [Wood et al. 2000].
Shirinifard et al. [2013] examined angiogenic sprouting dynamics in zebrafish embryos exposed to high concentrations of arsenic (As). This resulted in a suppressed but chaotic pattern of ISV outgrowth. Quantitative mathematical models inferred increased exploratory filopodial behaviors of EC-tip cells accounting for the loss of directional sensing of during ISV outgrowth [Shirinifard et al. 2013]. The chaotic versus ordered EC-tip cell dynamics may be mechanistically linked to key modulatory factors that regulate the cytoskeletal cycle and/or cell-ECM biomechanics. Molecular pathways such as the Aryl hydrocarbon receptor (AhR) and hypoxia-inducible factor-1 alpha (HIF-1α) that control genes in response to xenobiotic metabolism, hypoxia, and hypoglycemia have potential feedback roles. These pathways regulate genes in developmental angiogenesis. For example, functional inactivation of ARNT, the AhR nuclear translocator protein, results in critical embryonic vascular phenotypes in the yolk sac and branchial arches reminiscent of those observed in mouse embryos deficient in VEGF-signaling [Maltepe et al. 1997].

Taxonomic applicability:
Domain of Applicability: The de novo assembly of endothelial cells into the primitive capillary network in an early embryo (vasculogenesis) or a tubular network in vitro (tubulogenesis) are both driven by VEGF-A signaling. A critical effect on developmental angiogenesis aligns with the Gene Ontology (GO) term ‘negative regulation of blood vessel morphogenesis’ (GO:0016525), defined as “Any process that stops, prevents, or reduces the frequency, rate or extent of angiogenesis”. Differences exist among the 110 genes mapped to this annotation in the Mouse Gene Ontology Browser (http://www.informatics.jax.org/vocab/gene_ontology/, last accessed November 30, 2021). Although the genetic signals and responses may differ between vasculogenesis and angiogenesis [Drake et al. 2007; Knudsen and Kleinstreuer, 2011], disruption of the former process ultimately leads to a reduction in the latter during development and so both are in the DoA for this KER.

References:
Argraves, W. S., Larue, A. C., Fleming, P. A. et al. (2002). Vegf signaling is required for the assembly but not the maintenance of embryonic blood vessels. Developmental dynamics : an official publication of the American Association of Anatomists 225, 298-304. doi:10.1002/dvdy.10162. PMID:12412012
Belair, D. G., Schwartz, M. P., Knudsen, T. et al. (2016). Human ipsc-derived endothelial cell sprouting assay in synthetic hydrogel arrays. Acta biomaterialia 39, 44554-44554. doi:10.1016/j.actbio.2016.05.020. PMID:27181878
Beloglazova, I., Stepanova, V., Zubkova, E. et al. (2021). Mesenchymal stromal cells enhance self-assembly of a huvec tubular network through upa-upar/vegfr2/integrin/notch crosstalk. Biochimica et biophysica acta. Molecular cell research 1869, 119157-119157. doi:10.1016/j.bbamcr.2021.119157. PMID:34619163
Blanco, R. and Gerhardt, H. (2013). Vegf and notch in tip and stalk cell selection. Cold Spring Harbor Perpect Med 3, a006569-a006569. doi:10.1101/cshperspect.a006569. PMID:23085847
Carmeliet, P., Ferreira, V., Breier, G. et al. (1996). Abnormal blood vessel development and lethality in embryos lacking a single vegf allele. Nature 380, 435-439. doi:10.1038/380435a0. PMID:8602241
Chappell, J. C., Taylor, S. M., Ferrara, N. et al. (2009). Local guidance of emerging vessel sprouts requires soluble flt-1. Developmental cell 17, 377-386. doi:10.1016/j.devcel.2009.07.011. PMID:19758562
Chappell, J. C., Cluceru, J. G., Nesmith, J. E. et al. (2016). Flt-1 (vegfr-1) coordinates discrete stages of blood vessel formation. Cardiovascular research 111, 84-93. doi:10.1093/cvr/cvw091. PMID:27142980
Drake, C. J., Fleming, P. A. and Argraves, W. S. (2007). The genetics of vasculogenesis. Novartis Foundation symposium 283, 61-71; discussion 71. doi:10.1002/9780470319413.ch6. PMID:18300414
Eilken, H. M. and Adams, R. H. (2010). Dynamics of endothelial cell behavior in sprouting angiogenesis. Current opinion in cell biology 22, 617-625. doi:10.1016/j.ceb.2010.08.010. PMID:20817428
Ferrara, N., Carver-Moore, K., Chen, H. et al. (1996). Heterozygous embryonic lethality induced by targeted inactivation of the vegf gene. Nature 380, 439-442. doi:10.1038/380439a0. PMID:8602242
Fong, G. H., Rossant, J., Gertsenstein, M. et al. (1995). Role of the flt-1 receptor tyrosine kinase in regulating the assembly of vascular endothelium. Nature 376, 66-70. doi:10.1038/376066a0. PMID:7596436
Herbert, S. P. and Stainier, D. Y. (2011). Molecular control of endothelial cell behaviour during blood vessel morphogenesis. Nature reviews. Molecular cell biology 12, 551-564. doi:10.1038/nrm3176. PMID:21860391
Kamiyama, H., Kakeya, H., Usui, T. et al. (2008). Epoxyquinol b shows antiangiogenic and antitumor effects by inhibiting vegfr2, egfr, fgfr, and pdgfr. Oncology research 17, 44521-44521. doi:10.3727/096504008784046063. PMID:18488711
Kleinstreuer, N. C., Judson, R. S., Reif, D. M. et al. (2011). Environmental impact on vascular development predicted by high-throughput screening. Environmental health perspectives 119, 1596-1603. doi:10.1289/ehp.1103412. PMID:21788198
Knudsen, T. B., Martin, M. T., Kavlock, R. J. et al. (2009). Profiling the activity of environmental chemicals in prenatal developmental toxicity studies using the u.S. Epa's toxrefdb. Reproductive toxicology (Elmsford, N.Y.) 28, 209-219. doi:10.1016/j.reprotox.2009.03.016. PMID:19446433
Knudsen, T. B. and Kleinstreuer, N. C. (2011). Disruption of embryonic vascular development in predictive toxicology. Birth defects research. Part C, Embryo today : reviews 93, 312-323. doi:10.1002/bdrc.20223. PMID:22271680
Kotini, M. P., Bachmann, F., Spickermann, J. et al. (2020). Probing the effects of the fgfr-inhibitor derazantinib on vascular development in zebrafish embryos. Pharmaceuticals (Basel, Switzerland) 14, doi:10.3390/ph14010025. PMID:33396726
Li, W., Chen, J., Deng, M. et al. (2014). The zebrafish tie2 signaling controls tip cell behaviors and acts synergistically with vegf pathway in developmental angiogenesis. Acta biochimica et biophysica Sinica 46, 641-646. doi:10.1093/abbs/gmu055. PMID:25001479
Lin, B., Song, X., Yang, D. et al. (2018). Anlotinib inhibits angiogenesis via suppressing the activation of vegfr2, pdgfrß and fgfr1. Gene 654, 77-86. doi:10.1016/j.gene.2018.02.026. PMID:29454091
Maltepe, E., Schmidt, J. V., Baunoch, D. et al. (1997). Abnormal angiogenesis and responses to glucose and oxygen deprivation in mice lacking the protein arnt. Nature 386, 403-407. doi:10.1038/386403a0. PMID:9121557
Oladipupo, S., Hu, S., Kovalski, J. et al. (2011). Vegf is essential for hypoxia-inducible factor-mediated neovascularization but dispensable for endothelial sprouting. Proceedings of the National Academy of Sciences of the United States of America 108, 13264-13269. doi:10.1073/pnas.1101321108. PMID:21784979
Shalaby, F., Rossant, J., Yamaguchi, T. P. et al. (1995). Failure of blood-island formation and vasculogenesis in flk-1-deficient mice. Nature 376, 62-66. doi:10.1038/376062a0. PMID:7596435
Shirinifard, A., McCollum, C. W., Bolin, M. B. et al. (2013). 3d quantitative analyses of angiogenic sprout growth dynamics. Developmental dynamics : an official publication of the American Association of Anatomists 242, 518-526. doi:10.1002/dvdy.23946. PMID:23417958
Tal, T. L., McCollum, C. W., Harris, P. S. et al. (2014). Immediate and long-term consequences of vascular toxicity during zebrafish development. Reproductive toxicology (Elmsford, N.Y.) 48, 51-61. doi:10.1016/j.reprotox.2014.05.014. PMID:24907688
Venkatraman, L., Regan, E. R. and Bentley, K. (2016). Time to decide? Dynamical analysis predicts partial tip/stalk patterning states arise during angiogenesis. PloS one 11, e0166489-e0166489. doi:10.1371/journal.pone.0166489. PMID:27846305
Williams, C. K., Li, J. L., Murga, M. et al. (2006). Up-regulation of the notch ligand delta-like 4 inhibits vegf-induced endothelial cell function. Blood 107, 931-939. doi:10.1182/blood-2005-03-1000. PMID:16219802
Wood, J. M., Bold, G., Buchdunger, E. et al. (2000). Ptk787/zk 222584, a novel and potent inhibitor of vascular endothelial growth factor receptor tyrosine kinases, impairs vascular endothelial growth factor-induced responses and tumor growth after oral administration. Cancer research 60, 2178-2189. PMID:10786682
Zhang, Y., Liu, J., Zou, T. et al. (2021). Dpscs treated by tgf-ß1 regulate angiogenic sprouting of three-dimensionally co-cultured huvecs and dpscs through vegf-ang-tie2 signaling. Stem cell research & therapy 12, 281-281. doi:10.1186/s13287-021-02349-y. PMID:33971955